Organism: Burkholderia lata (strain ATCC 17760 / DSM 23089 / LMG 22485 / NCIMB 9086 / R18194 / 383)

Sub-pathway: protein N(6)-(lipoyl)lysine from octanoyl-[acyl-carrier-protein]
Step 1 of 2: Octanoyltransferase, gene lipB (Bcep18194_A6231), UniProt Q39CJ1, EC 2.3.1.181
  octanoyl-[ACP] + L-lysyl-[protein] = N(6)-octanoyl-L-lysyl-[protein] + holo-[ACP] + H(+) [RHEA:17665]
  Location: Cytoplasm
  Evidence for the pathway: by sequence model

Pathway: protein lipoylation via endogenous pathway (protein modification) in Burkholderia lata (strain ATCC 17760 / DSM 23089 / LMG 22485 / NCIMB 9086 / R18194 / 383).
